Enzyme: AURKB (aurora kinase B)
Organism: Homo sapiens
Source: iPTMnet

Substrates (phosphorylation sites) (42):
- BIRC5 (baculoviral IAP repeat containing 5): T117 (neXtProt); T117 (SIGNOR); T117 (UniProt); PMID 14610074, 17457057
- HDAC9 (histone deacetylase 9): S239 (neXtProt); S239 (SIGNOR); PMID 22865920
- NDC80 (NDC80 kinetochore complex component): S15 (SIGNOR); S44 (SIGNOR); S5 (SIGNOR); PMID 20471944
- DIAPH2 (diaphanous related formin 2): S196 (SIGNOR); PMID 21397845
- TP53 (tumor protein p53): S183 (neXtProt); S215 (neXtProt); T211 (neXtProt); S183 (SIGNOR); S215 (SIGNOR); S269 (SIGNOR); T211 (SIGNOR); T284 (SIGNOR); S183 (UniProt); S269 (UniProt); T284 (UniProt); PMID 22611192, 20959462
- HDAC4 (histone deacetylase 4): S265 (neXtProt); S265 (SIGNOR); PMID 22865920
- HDAC5 (histone deacetylase 5): S278 (neXtProt); S278 (SIGNOR); PMID 22865920
- DES (desmin): S12 (HPRD); S60 (HPRD); S12 (neXtProt); S60 (neXtProt); T17 (neXtProt); S12 (UniProt); S60 (UniProt); T17 (UniProt); PMID 12686604
- KIF20A (kinesin family member 20A): S878 (RLIMS-P); S878 (SIGNOR); PMID 27939310
- H3-3A (H3.3 histone A): S11 (SIGNOR); PMID 10464286, 12588998, 14583461
- AURKB (aurora kinase B): T232 (neXtProt); T232 (SIGNOR); T232 (UniProt); PMID 14722118
- MAPRE3 (microtubule associated protein RP/EB family member 3): S176 (SIGNOR); PMID 23712260
- H3C1 (H3 clustered histone 1): S11 (SIGNOR); S29 (SIGNOR); PMID 12588998, 14583461, 11856369, 21282660
- NSUN2 (NOP2/Sun RNA methyltransferase 2): S139 (HPRD); S139 (neXtProt); S139 (SIGNOR); S139 (UniProt); PMID 17215513
- PLEKHG6 (pleckstrin homology and RhoGEF domain containing G6): T544 (SIGNOR); PMID 24482237
- CHMP4C (charged multivesicular body protein 4C): S210 (neXtProt); S210 (SIGNOR); S214 (SIGNOR); S215 (SIGNOR); S210 (UniProt); PMID 22422861, 22724069
- SEPTIN1 (septin 1): S253 (UniProt); S312 (UniProt); S320 (UniProt); PMID 16179162
- USP13 (ubiquitin specific peptidase 13): S114 (UniProt); PMID 19690332
- VIM (vimentin): S25 (neXtProt); S39 (neXtProt); S47 (neXtProt); S65 (neXtProt); S66 (neXtProt); S72 (neXtProt); S7 (neXtProt); S87 (neXtProt); S73 (SIGNOR); S72 (UniProt); PMID 12458200
- TP53BP1 (tumor protein p53 binding protein 1): S1342 (SIGNOR); PMID 28415769
- GFAP (glial fibrillary acidic protein): S13 (neXtProt); S38 (neXtProt); T7 (neXtProt); S13 (UniProt); S38 (UniProt); T7 (UniProt); PMID 12686604
- RACGAP1 (Rac GTPase activating protein 1): S144 (HPRD); S185 (HPRD); S187 (HPRD); S387 (HPRD); S410 (HPRD); T145 (HPRD); T186 (HPRD); S144 (SIGNOR); S185 (SIGNOR); S187 (SIGNOR); S387 (SIGNOR); T145 (SIGNOR); T186 (SIGNOR); S387 (UniProt); S410 (UniProt); PMID 14744859, 18669648, 19007248, 17287340, 12689593
- KNL1 (kinetochore scaffold 1): S24 (SIGNOR); S60 (SIGNOR); PMID 20471944
- CDCA8 (cell division cycle associated 8): S154 (neXtProt); S219 (neXtProt); S275 (neXtProt); T278 (neXtProt); S165 (UniProt); PMID 17483322, 15249581
- CENPE (centromere protein E): T422 (neXtProt); PMID 20691903
- SKA3 (spindle and kinetochore associated complex subunit 3): S159 (neXtProt); PMID 22371557
- PKM (pyruvate kinase M1/2): T45 (RLIMS-P); PMID 25412762
- CKAP2 (cytoskeleton associated protein 2): S628 (SIGNOR); PMID 20458174
- KIF2C (kinesin family member 2C): S192 (neXtProt); S95 (neXtProt); S111 (SIGNOR); S192 (SIGNOR); S95 (SIGNOR); S95 (UniProt); PMID 14960279, 17567953
- ATM (ATM serine/threonine kinase): S1403 (neXtProt); S1403 (SIGNOR); PMID 22099307
- YY1 (YY1 transcription factor): S180 (SIGNOR); S184 (SIGNOR); PMID 23226345
- RB1 (RB transcriptional corepressor 1): S780 (neXtProt); PMID 19225156
- HASPIN (histone H3 associated protein kinase): S143 (neXtProt); S93 (neXtProt); S108 (SIGNOR); S143 (SIGNOR); S93 (SIGNOR); S143 (UniProt); S93 (UniProt); PMID 21658950, 18669648
- CENPA (centromere protein A): S7 (HPRD); S7 (neXtProt); S7 (SIGNOR); S7 (UniProt); PMID 11756469
- DSN1 (DSN1 component of MIS12 kinetochore complex): S100 (SIGNOR); S109 (SIGNOR); PMID 20471944
- INCENP (inner centromere protein): S889 (HPRD); S890 (HPRD); T888 (HPRD); S893 (SIGNOR); S894 (SIGNOR); T892 (SIGNOR); S893 (UniProt); S894 (UniProt); T892 (UniProt); PMID 12925766, 18669648, 18691976, 16565220, 20068231
- H1-4 (H1.4 linker histone, cluster member): S27 (RLIMS-P); S27 (SIGNOR); PMID 21511733
- RASSF1 (Ras association domain family member 1): S207 (SIGNOR); PMID 19276349
- SHCBP1 (SHC binding and spindle associated 1): S634 (SIGNOR); PMID 23704356
- MYBBP1A (MYB binding protein 1a): S1303 (SIGNOR); PMID 20177074
- NINL (ninein like): S185 (SIGNOR); S448 (SIGNOR); S585 (SIGNOR); PMID 20864540
- WWC1 (WW and C2 domain containing 1): S539 (SIGNOR); PMID 21878642
